Caffeic Acid, an Allelochemical in Artemisia argyi, Inhibits Weed Growth via Suppression of Mitogen-Activated Protein Kinase Signaling Pathway and the Biosynthesis of Gibberellin and Phytoalexin
Caffeic Acid, an Allelochemical in Artemisia argyi, Inhibits Weed Growth via Suppression of Mitogen-Activated Protein Kinase Signaling Pathway and the Biosynthesis of Gibberellin and Phytoalexin. Le Chen, et al. Front Plant Sci. 2021;12:802198. PMC8770944, F1

Schematic diagram of screening the allelochemicals and exploring its molecular mechanisms of A. argyi.
